Pathway figure: Cardiorenal syndrome: Multi‐organ dysfunction involving the heart, kidney and vasculature
Paper: Cardiorenal syndrome: Multi‐organ dysfunction involving the heart, kidney and vasculature. Feby Savira, et al. Br J Pharmacol. 2020 Jul;177(13):2906-2922. PMC7280015, F4

Caption: Sphingolipid imbalance and potential impacts on cardiorenal and vascular systems. Sphingolipid imbalance has potential negative cardiac, renal and vascular implications. Of particular interest is the non‐reversible conversion of dihydroceramide (dhCer) into ceramide (Cer) within the de novo synthesis pathway mediated by Des‐1, conceivably making Des‐1 an attractive target to restore sphingolipid (SL) imbalance. RAAS, particularly angiotensin II, has been postulated to interact with sphingolipids, though mechanisms remain obscure. N.B. the de novo SL synthesis pathway has been simplified for illustration purposes
